Type: protein
Organism: Homo sapiens

Curated causal relations that act on it:
1. MECOM (Histone-lysine N-methyltransferase MECOM) up-regulates the activity of [this protein] by binding.
  Evidence (PMID 21695170): The oncoprotein EVI1 and the DNA methyltransferase Dnmt3 co-operate in binding and de novo methylation of target DNA Here we show that EVI1 physically interacts with DNA methyltransferases 3a and 3b ([this protein]/b), which are the only de novo DNA methyltransferases identified to date in mouse and man, and that it forms an enzymatically active protein complex that induces de novo DNA methylation in vitro.
2. MYC (Myc proto-oncogene protein) up-regulates the activity of [this protein] by binding.
  Evidence (PMID 19786833; Homo sapiens): Based on one of these publications, we here showed that the interaction of [this protein] with c-myc promote the specific methylation of CG dinucleotides localized in c-myc boxes of promoter regions of CDKN2a, CCND1 and TIMP2 genes. Acellular experiments corroborated and complemented these results by revealing that the specificity of consensus sequence for DNA methylation of [this protein] is increased in presence of c-myc.
3. STAT5A (Signal transducer and activator of transcription 5A) up-regulates the quantity of [this protein] by transcriptional regulation.
  Evidence (PMID 26059451; Homo sapiens): … these data suggest that STAT5A positively regulates levels of [this protein], resulting in inactivation of tumor suppressor genes by epigenetic mechanisms in AML cells
4. WT1 (Wilms tumor protein) increases the expression of [this protein] by transcriptional regulation.
  Evidence (PMID 23042785; Homo sapiens): Here, we show that Wilms' tumour 1 (WT1), a developmental master regulator that can also act as a tumour suppressor or oncoprotein, transcriptionally regulates the de novo DNA methyltransferase 3A ([this protein]) and that cellular WT1 levels can influence DNA methylation of gene promoters genome-wide. we demonstrate that depletion of WT1 by short-interfering RNAs leads to reduced [this protein] in Wilms' tumour cells and human embryonal kidney-derived cell lines. Chromatin immunoprecipitation assays demonstrate WT1 recruitment to the [this protein] promoter region and reporter assays confirm that WT1 directly transactivates [this protein] expression.
5. CSNK2A1 (Casein kinase II subunit alpha) down-regulates the activity of [this protein] by phosphorylation at Ser390 (LFPVCHDsDESDTAK), Ser393 (VCHDSDEsDTAKAVE).
  Evidence (PMID 25066127; in vitro): This modulation can be directly attributed to CK2-mediated phosphorylation of [this protein]. We also find that CK2-mediated phosphorylation is required for localization of [this protein] to heterochromatin.
6. PLK1 (Serine/threonine-protein kinase PLK1) down-regulates the activity of [this protein] by phosphorylation at Ser393 (VCHDSDEsDTAKAVE).
  Evidence (PMID 34051063; Homo sapiens): 2.11 Plk1 Directly Phosphorylates [this protein] at S393. Elevated Plk1 further inhibited [this protein] via phosphorylation at S393 in mitosis in accord with its mitotic role during cell cycle.
7. miR-29b (microRNA) represses the expression of [this protein] by post transcriptional regulation.
  Evidence (PMID 28255176; Bos taurus): Target prediction analysis revealed that ZNF423 was a potential target of bta-miR-23a. Dual-luciferase reporter assay revealed that bta-miR-23a directly targeted the 3′-UTR of ZNF423.

Regulated entity: DNMT3A
Identifier: Q9Y6K1
Protein name: DNA (cytosine-5)-methyltransferase 3A